Organism: Rattus norvegicus
Source: CORUM
Purification: molecular sieving;  cosedimentation through density gradients
Reference: PMID 16621800

Subunits (3):
- Snap47 (synaptosome associated protein 47): Synaptosomal-associated protein 47
- Stx1a (syntaxin 1A): Syntaxin-1A
- Vamp2 (vesicle-associated membrane protein 2): Vesicle-associated membrane protein 2

Complex: SNARE complex (Snap47, Stx1a, Vamp2)
SNARE complexes are major players in secretory and endocytic vesicular transport. For vesicular fusion, vesicular bound v-SNARE proteins (e.g. synaptobrevin/VAMP) and membrane bound t-SNARE proteins (e.g. syntaxin and SNAP-25) form a ternary complex which performs the fusion of vesicle and membrane. In vitro, the SNARE complex consisting of Snap47, syntaxin 1a and VAMP-2 was shown to catalyze the fusion of proteoliposomes.
Functions: protein binding; vesicle fusion; synaptic vesicle transport; synaptic vesicle exocytosis; plasma membrane
